One subsystem of Moore2023 - Gloeocapsopsis dulcis model  (BioModels MODEL2303050001), a genome-scale metabolic model of Gloeocapsopsis dulcis: 1 reaction.
The model assigns no subsystems; reactions are grouped by the KEGG pathway of their KEGG reaction, so a group may be only a fragment of its pathway.

- ATP + Acetyl-CoA + H2CO3 → ADP + Phosphate + H+ + Malonyl-CoA in the cytosol. Acetyl-CoA:carbon-dioxide ligase (ADP-forming) (EC 6.4.1.2), no gene assigned. Rhea 11311, 11309; KEGG R00742; MetaNetX MNXR95219.

Subsystem: Tetracycline biosynthesis